Curated chemical-gene interactions, Comparative Toxicogenomics Database
Organism: organism not stated

The compound affects the activity of protein:
- NR3C1 (PMID 26599974)

Interactions in context:
- the compound binds to and results in increased activity of PPARA protein (PMID 18757529)

Effects on cell and tissue processes:
- [perfluorooctanoic acid co-treated with perfluorooctane sulfonic acid co-treated with the compound co-treated with perfluoro-n-nonanoic acid co-treated with perfluorohexanesulfonic acid co-treated with perfluoroundecanoic acid] results in decreased cell death (PMID 26599974)

Compound: perfluorodecanoic acid (MeSH C036567)
